CAMSAP2 (calmodulin regulated spectrin-associated protein 1-like 1)
Signalling relations curated in SPIKE. Organism: Homo sapiens.

Interacts with: TPM3 (IP) [PMID 16713569]; FEM1B (IP) [PMID 16713569]; NEDD8 (IP) [PMID 16713569]; ATP5PD (IP) [PMID 16713569]; VRK1 (IP) [PMID 16713569]; RPS16 (IP) [PMID 16713569]; YWHAG (Y2H) [PMID 17145710]; H2AZ2 (IP) [PMID 16713569]; H2AZ1 (IP) [PMID 16713569]; CPSF6 (IP) [PMID 16713569]; ALAS2 (IP) [PMID 16713569]